Pathway figure: Apoptosis induction by simultaneous inhibition of PI3K and FLT3-ITD in AML cells in the hypoxic bone marrow microenvironment
Paper: Mechanisms of apoptosis induction by simultaneous inhibition of PI3K and FLT3-ITD in AML cells in the hypoxic bone marrow microenvironment. Linhua Jin, et al. Cancer Lett. ;329(1):45-58. PMC3572533, Figure 6
Possible Homo sapiens genes, matched automatically to the figure's text: BCL2L11, BCL2, PIM1, MCL1, STAT5B, AKT1, AKT3, AKT2, STAT5A, MTOR, RPS6KB1

Caption: Hypoxia stimulates AKT and mTOR activation hence repressing inhibitory effects of class I PI3K inhibitor GDC-0941. BM stromal cells activates PI3K/AKT/mTOR signaling and interferes with FLT3-ITD inhibitor sorafenib-induced Pim-1 and Mcl-1 inhibition. Combined treatment with GDC-0941 and sorafenib inhibits FLT3-ITD–bearing AML cell growth through apoptosis induction and G1 cell-cycle arrest by blocking the separate signaling pathways that coordinately increased Pim-1, Mcl-1, and represses p27Kip1 expression.
